8,9-dihydro-8-(S-glutathionyl)-9-hydroxyaflatoxin B1
Mus musculus, Comparative Toxicogenomics Database, MeSH C047285

8,9-dihydro-8-(S-glutathionyl)-9-hydroxyaflatoxin B1 binds to protein:
- Gsta3 (PMID 8910329)
